Equation: 2 2',3,4,4',6'-pentahydroxychalcone 4'-O-beta-D-glucoside + O2 + 2 H(+) = 2 aureusidin 6-O-beta-glucoside + 2 H2O
Left side:
- 2 x 2',3,4,4',6'-pentahydroxychalcone 4'-O-beta-D-glucoside [2',3,4,4',6'-pentahydroxychalcone 4'-O-β-D-glucoside(1−)]: CHEBI:77622; formula C21H21O11, charge -1; SMILES O=C(/C=C/c1ccc(O)c(O)c1)c1c([O-])cc(O[C@@H]2O[C@H](CO)[C@@H](O)[C@H](O)[C@H]2O)cc1O
- 2 x H(+) [hydron]: CHEBI:15378; formula H, charge 1; SMILES [H+]
- O2 [dioxygen]: CHEBI:15379; formula O2, charge 0; SMILES O=O
Right side:
- 2 x aureusidin 6-O-beta-glucoside [aureusidin 6-O-β-glucoside]: CHEBI:66905; formula C21H20O11, charge 0; SMILES O=C1/C(=C/c2ccc(O)c(O)c2)Oc2cc(O[C@@H]3O[C@H](CO)[C@@H](O)[C@H](O)[C@H]3O)cc(O)c21
- 2 x H2O [water]: CHEBI:15377; formula H2O, charge 0; SMILES O
Reaction SMILES (left to right): O=C(/C=C/C1=CC=C(O)C(O)=C1)C1=C(O)C=C(O[C@@H]2O[C@H](CO)[C@@H](O)[C@H](O)[C@H]2O)C=C1[O-].O=C(/C=C/C1=CC=C(O)C(O)=C1)C1=C(O)C=C(O[C@@H]2O[C@H](CO)[C@@H](O)[C@H](O)[C@H]2O)C=C1[O-].O=O.[H+].[H+]>>O=C1/C(=C/C2=CC(O)=C(O)C=C2)O/C2=C/C(O[C@@H]3O[C@H](CO)[C@@H](O)[C@H](O)[C@H]3O)=C/C(O)=C\12.O=C1/C(=C/C2=CC(O)=C(O)C=C2)O/C2=C/C(O[C@@H]3O[C@H](CO)[C@@H](O)[C@H](O)[C@H]3O)=C/C(O)=C\12.[H]O[H].[H]O[H]
Status: approved, chemically balanced.

Enzymes curated in Swiss-Prot (1 proteins, 1 organisms):
- Antirrhinum majus (Garden snapdragon): AS1 (Q9FRX6; experimental; PMID:11073455, PMID:11418122)

Literature: PMID:16832053, PMID:11418122, PMID:11164594, PMID:11073455

Enzyme classification: EC 1.21.3.6, aureusidin synthase
Gene Ontology function: GO:0033793 aureusidin synthase activity
Cross-references: MetaCyc RXN-3102; KEGG R08010
Rhea entry RHEA:34195.
